Organism: Psychromonadaceae/Aeromonadales
Source: RegPrecise 3
Regulator type: Transcription factor
Regulation mode: activator (repressor)
Genomes: Moritella sp. PE36 (5 genes); Psychromonas sp. CNPT3 (3 genes); Psychromonas ingrahamii 37 (3 genes); Aeromonas hydrophila subsp. hydrophila ATCC 7966 (5 genes); Aeromonas salmonicida subsp. salmonicida A449 (8 genes); Tolumonas auensis DSM 9187 (5 genes)
Most common sites: CGCACCATTTTAGTGCA, TGCACTACTTTGAGGCG, TGCTCTTGTTTGGTGCA, CGCACTGTTTTGGTGCT, AGCACCAAATTGGTGCG, CGCACCACTATGGTGCA

Regulated gene orthologs, most conserved first:
- glnA (Glutamine synthetase type I (EC 6.3.1.2)): 6 of 6 genomes (PE36_16034, PCNPT3_02285, Ping_3484, AHA_0277, ASA_4120, Tola_0459)
- glnK (Nitrogen regulatory protein P-II): 4 of 6 genomes (PE36_23757, PCNPT3_12313, Ping_3026, ASA_4013)
- amtB (Ammonium transporter): 4 of 6 genomes (PE36_23752, PCNPT3_12308, Ping_3025, ASA_4014)
- ntrB (Nitrogen regulation protein NR(II) (EC 2.7.3.-)): 4 of 6 genomes (PE36_16024, AHA_0275, ASA_4122, Tola_0457)
- ntrC (Nitrogen regulation protein NR(I), Fis family): 4 of 6 genomes (PE36_16019, AHA_0274, ASA_4123, Tola_0456)
- amtB2 (Ammonium transporter): 3 of 6 genomes (AHA_3695, ASA_3664, Tola_0512)
- glnK2 (Nitrogen regulatory protein P-II): 3 of 6 genomes (AHA_0649, ASA_0649, Tola_2560)

Regulog: NtrC - Psychromonadaceae/Aeromonadales
Biological process: Nitrogen assimilation
Effector: Phosphorylated NtrB, signal histidine kinase
Regulator family: Fis
